Phosphoribosylformylglycinamidine cyclo-ligase (gene PURM, UniProt Q1J936, HMDBP13461); also called AIR synthase, AIRS, Phosphoribosyl-aminoimidazole synthetase

Organism: Streptococcus pyogenes MGAS10750
EC: 6.3.3.1
Domains: AIRS (PF00586), AIRS_C (PF02769)

Associated metabolites:
Acetamidine

Pathways:
Biosynthesis of secondary metabolites (map01110); IMP biosynthesis via de novo pathway; Purine metabolism (map00230)

Gene Ontology:
Biological process: 'de novo' IMP biosynthetic process
Cellular component: cytoplasm
Molecular function: ATP binding; phosphoribosylformylglycinamidine cyclo-ligase activity

References:
PMID 16636287